Organism: Homo sapiens

Receptors in cell-cell communication lists:
- PLXND1 (Plexin-D1): listed by Baccin 2019 (via LIANA), CellPhoneDB (via LIANA), CellPhoneDB v5, CellTalkDB, Cellinker (via LIANA), ConnectomeDB2025, EMBRACE (via LIANA), ICELLNET (via LIANA), ICELLNET v2, LIANA consensus, LRdb, NicheNet v2, OmniPath ligrecextra, Ramilowski 2015, connectomeDB2020, iTALK; Signaling by Semaphorin; ligand-receptor; Semaphorin; plasma membrane ligand; literature supported; PMID 22325954, 11245885, 17318185, 22442441, 26633812
- PLXNB1 (Plexin-B1): listed by CellChatDB (via LIANA), CellChatDB v2, CellTalkDB, Cellinker (via LIANA), ConnectomeDB2025, ICELLNET (via LIANA), ICELLNET v2, LIANA consensus, LRdb, NicheNet v2, OmniPath ligrecextra, connectomeDB2020; SEMA4 signalling; cell-cell contact; Semaphorin; plasma membrane ligand; PMID 27533782, 29981480, 20043131, 31236543, 24043639, 17318185, 26633812
- PLXNB2 (Plexin-B2): listed by CellChatDB (via LIANA), CellChatDB v2, CellTalkDB, Cellinker (via LIANA), ConnectomeDB2025, ICELLNET (via LIANA), ICELLNET v2, LIANA consensus, LRdb, NicheNet v2, OmniPath ligrecextra, connectomeDB2020; SEMA4 signalling; cell-cell contact; Semaphorin; plasma membrane ligand; PMID 27533782, 29981480, 20043131, 22442441, 17318185, 26633812
- PLXNB3 (Plexin-B3): listed by CellChatDB (via LIANA), CellChatDB v2, CellTalkDB, Cellinker (via LIANA), ConnectomeDB2025, ICELLNET (via LIANA), ICELLNET v2, LIANA consensus, LRdb, NicheNet v2, OmniPath ligrecextra; SEMA4 signalling; cell-cell contact; Semaphorin; inferred from the human pair; PMID 27533782, 11245885, 32196115, 20043131, 17318185, 26633812
- NRP1 (Neuropilin-1): listed by CellTalkDB, ConnectomeDB2025, ICELLNET (via LIANA), ICELLNET v2, NicheNet v2; Semaphorin; inferred from the human pair; PMID 23913274
- LILRB2 (Leukocyte immunoglobulin-like receptor subfamily B member 2): listed by ConnectomeDB2025, ICELLNET v2, LIANA consensus, connectomeDB2020; HLA recognition; plasma membrane ligand; PMID 29467366
- NRP1+PLXNA1: listed by CellChatDB (via LIANA), CellChatDB v2, Cellinker (via LIANA), LIANA consensus; SEMA4 signalling; cell-cell contact; PMID 27533782
- NRP1+PLXNA2: listed by CellChatDB (via LIANA), CellChatDB v2, Cellinker (via LIANA), LIANA consensus; SEMA4 signalling; cell-cell contact; PMID 27533782
- NRP1+PLXNA3: listed by CellChatDB (via LIANA), CellChatDB v2, Cellinker (via LIANA), LIANA consensus; SEMA4 signalling; cell-cell contact; PMID 27533782
- NRP1+PLXNA4: listed by CellChatDB (via LIANA), CellChatDB v2, Cellinker (via LIANA), LIANA consensus; SEMA4 signalling; cell-cell contact; PMID 27533782
- PLXNA1 (Plexin-A1): listed by NicheNet v2
- PLXNA2 (Plexin-A2): listed by NicheNet v2
- PLXNA3 (Plexin-A3): listed by NicheNet v2
- PLXNA4 (Plexin-A4): listed by NicheNet v2

Ligand: SEMA4A
Protein name: Semaphorin-4A